Pathway figure: Regulation of Ciliogenesis by Inputs from the Cell Cycle
Paper: The Cilium: Cellular Antenna and Central Processing Unit. Jarema J. Malicki, et al. Trends Cell Biol. 2017 Feb;27(2):126-140. PMC5278183, Figure 1
Automatic matches of the figure's words to Homo sapiens gene names (unchecked): KIF2A, TTBK2, MARK4, AURKA, PLK1, KIF24, CEP97, HDAC6, NEK2

Caption: Regulation of Ciliogenesis by Inputs from the Cell Cycle. Cilium length is indicated by axonemal microtubules (grey rods) bound by the ciliary membrane (green line) throughout the cell cycle (CC) in proliferating cells (S, G2, M, and G1 phases), and during exit into and entry from cell quiescence (G0 phase). The mother centriole is indicated by the grey cylinder; only two microtubule doublets are shown for clarity. Stable, acetylated tubulin is indicated at G1/G0 with acetyl groups (Ac) shown as tan circles. The various proteins that are discussed in the main text are highlighted in different colors: the Aurora A (AURKA)–HDAC6 ciliary disassembly pathway is shown in orange and browns, and the kinesin-13 family members (KIF2A and KIF24) that mediate microtubule depolymerization are colored in greens. ‘P’ in a yellow circle indicates protein phosphorylation. Other centrosomal proteins are colored in blues. The role of Kif24 throughout the cell cycle is unclear, and other regulatory proteins are likely to be involved in regulation of the CP110–Cep97 scaffold and phosphorylation by Nek2 during G1/S. AURKA also appears to activate Kif2a during G1/S, but then negatively regulates it by phosphorylation during M. In this and other figures, the shorter arrow-headed lines indicate positive regulatory or activating effects, whereas bar-headed lines indicate negative inhibitory effects. Dashed arrows indicate an inferred physical translocation or post-translational modification of a protein. Purple bold arrows indicate additional regulatory inputs from the cell cycle (‘CC’, circular purple icon).
